One subsystem of OptFlux repository model iAK692, a genome-scale metabolic model of an organism that the file does not name: 2 reactions and 2 genes.

reaction | equation | compartment | EC | gene rule | PMID
SP0593 | protoheme IX + 3 NADH + 3 O2 => biliverdin-IX-alpha + Fe2+ + CO + 3 NAD+ + 3 H2O | cytosol | 1.14.99.3 | SPLC1_S101080 | -
SP0594 | biliverdin-IX-alpha + reduced ferredoxin => (3Z)-phycocyanobilin + oxidized ferredoxin | cytosol | 1.3.7.5 | SPLC1_S082560 | -

Subsystem: Phycocyanobilin biosynthesis